Caption: The synthesis pathway of SCFAs. Acetate, propionate and butyrate are main SCFAs produced by dietary fibers of microbial fermentation in gut. Production of acetate involves in pyruvate by Acetyl-CoA and Wood-Ljungdahl pathway. Butyrate is synthesized from Acetyl CoA that is subsequently reduced to Butyryl-CoA, which can be converted to butyrate by so-called classical pathway via Butyryl-phosphate. Propionate can be formed from succinate that is converted to methylmalonyl-CoA by succinate pathway. Furthermore, as a precursor lactate also participate the synthesis of propionate by acrylate pathway.
Paper: Biological Function of Short-Chain Fatty Acids and Its Regulation on Intestinal Health of Poultry. Lixuan Liu, et al. Front Vet Sci. 2021;8:736739. PMC8558227, F1
Pathway figure: Biological Function of Short-Chain Fatty Acids and Its Regulation on Intestinal Health of Poultry
